Pathway figure: Blood coagulation (Thrombosis) and atherosclerosis (arterial disease characterized by the deposition of plaques of fatty material on their inner walls) pathway in vivo showing central role played by Thrombin
Paper: Marine Sponges as a Drug Treasure. Komal Anjum, et al. Biomol Ther (Seoul). 2016 Jul;24(4):347-362. PMC4930278, Fig. 7
Text mining of the figure suggests these Homo sapiens genes: FGB, FGA, FGG

Caption: Blood coagulation (Thrombosis) and atherosclerosis (arterial disease characterized by the deposition of plaques of fatty material on their inner walls) pathway in vivo showing central role played by Thrombin. X111 represent fibrin stabilizing factor (enzyme responsible for blood coagulation). The Sign shows the sponge derived compounds.
